Got2 (MGI:MGI:95792)
GO-CAM causal activity model. Organism: Mus musculus.

Annotated activities:
- Got2 has L-aspartate:2-oxoglutarate transaminase activity; occurs in liver [MGI:MGI:52934, PMID 1820020]
- Got2 has L-aspartate:2-oxoglutarate transaminase activity [PMID 4193185]
- Got2 has L-aspartate:2-oxoglutarate transaminase activity; occurs in metanephros [PMID 2139228]
- Got2 has L-aspartate:2-oxoglutarate transaminase activity; occurs in heart [MGI:MGI:52934]
- Got2 acts causally upstream of or within L-glutamate catabolic process [PMID 4193185]
- Got2 acts causally upstream of or within L-aspartate biosynthetic process [PMID 4193185]
- Got2 acts causally upstream of or within oxaloacetate metabolic process [PMID 4193185]
Other statements:
- Got2 (located in mitochondrial inner membrane) [PMID 12865426]
- Got2 (located in mitochondrion (part of brain)) [PMID 14651853]
- Got2 (located in mitochondrion (part of heart)) [MGI:MGI:52934]
- Got2 (located in mitochondrion (part of heart)) [PMID 14651853]
- Got2 (located in mitochondrion (part of liver)) [MGI:MGI:52934]
- Got2 (located in mitochondrion (part of liver)) [PMID 14651853]
- Got2 (located in mitochondrion (part of metanephros)) [PMID 14651853]
- Got2 (located in mitochondrion) [PMID 18614015]